D-3-Hydroxydodecanoyl-[acp] (cpd11480) in ModelSEED biochemistry

formula C23H43N2O9PRS, charge -2, mass 555.0; SMILES *[NH2+][C@@H](COP(=O)([O-])OCC(C)(C)[C@@H](O)C(=O)NCCC(=O)NCCSC(=O)C[C@H](O)CCCCCCCCC)C(*)=O

Synonyms: (R)-3-Hydroxydodecanoyl-[acp]; (R)-3-Hydroxydodecanoyl-[acyl-carrier protein]; D-3-Hydroxydodecanoyl-[acyl-carrier protein]; O-(S-3R-hydroxydodecanoylpantetheine-4'-phosphoryl)-L-serine residue; O-(S-3R-hydroxydodecanoylpantetheine-4'-phosphoryl)-L-serine(1-) residue; R-3-hydroxydodecanoyl-ACPs; a (3R)-3-hydroxydodecanoyl-[acp]; a (3R)-3-hydroxylauryl-[acp]

KEGG C05757; MetaCyc R-3-hydroxydodecanoyl-ACPs; ChEBI 78470; BiGG 3hddecACP

Consumed in:
- D-3-Hydroxydodecanoyl-[acp] <=> H2O + (2E)-Dodecenoyl-[acp] (rxn05331, EC 2.3.1.85, 2.3.1.86)
- NADP + D-3-Hydroxydodecanoyl-[acp] <=> NADPH + 3-oxododecanoyl-acp (rxn05340, EC 1.1.1.100, 2.3.1.85)
- 0.56 D-3-Hydroxydodecanoyl-[acp] + 0.44 HMA <=> 3-hydroxyacyl-acp (rxn12330)
- CoA + H+ + D-3-Hydroxydodecanoyl-[acp] <=> ACP + (R)-3-Hydroxydodecanoyl-CoA (rxn12753)
- D-3-Hydroxydodecanoyl-[acp] + UDP-3-O-(3OH-C10:0)-D-glucosamine <=> ACP + UDP-2-NH-(3OH-C12:0),3-O-(3OH-C10:0)glucosamine (rxn13881)
- D-3-Hydroxydodecanoyl-[acp] + UDP-3-O-[(3R)-3-hydroxydecanoyl]-alpha-D-glucosamine <=> ACP + UDP-2-N-[(3R)-3-hydroxydodecanoyl]-3-O-[(3R)-3-hydroxydecanoyl]-alpha-D-glucosamine (rxn57539)
- D-3-Hydroxydodecanoyl-[acp] + UDP-3-N-[(3R)-3-hydroxyhexanoyl]-alpha-3-amino-3-deoxy-D-glucosamine <=> ACP + UDP-2-N-[(3R)-3-hydroxydodecanoyl]-3-N-[(3R)-3-hydroxyhexanoyl]-alpha-3-amino-3-deoxy-D-glucosamine (rxn57686)
- D-3-Hydroxydodecanoyl-[acp] + UDP-2-acetamido-3-amino-2,3-dideoxy-alpha-D-glucopyranose <=> ACP + UDP-2-acetamido-2,3-dideoxy-3-{[(3R)-3-hydroxydodecanoyl]amino}-alpha-D-glucopyranose (rxn58232)